amifuraline
organism not stated, Comparative Toxicogenomics Database, MeSH C514068

Amifuraline results in decreased activity of protein:
- MAOA (PMID 22017497)
